Pathway: 1,4-dihydroxy-2-naphthoate biosynthesis
Organism: Prochlorococcus marinus (strain AS9601)

Class: Quinol/quinone metabolism

Sub-pathway: 1,4-dihydroxy-2-naphthoate from chorismate
Step 2 of 7: 2-succinyl-5-enolpyruvyl-6-hydroxy-3-cyclohexene-1-carboxylate synthase, gene menD (A9601_06631), UniProt A2BQ88, EC 2.2.1.9
  isochorismate + 2-oxoglutarate + H(+) = 5-enolpyruvoyl-6-hydroxy-2-succinyl-cyclohex-3-ene-1-carboxylate + CO2 [RHEA:25593]
  Cofactors: Mg(2+), Mn(2+), thiamine diphosphate
  Function: Catalyzes the thiamine diphosphate-dependent decarboxylation of 2-oxoglutarate and the subsequent addition of the resulting succinic semialdehyde-thiamine pyrophosphate anion to isochorismate to yield 2-succinyl-5-enolpyruvyl-6-hydroxy-3-cyclohexene-1-carboxylate (SEPHCHC).
  Evidence for the pathway: by sequence model
Step 7 of 7: 1,4-dihydroxy-2-naphthoyl-CoA hydrolase, gene A9601_01911, UniProt A2BNW8, EC 3.1.2.28
  1,4-dihydroxy-2-naphthoyl-CoA + H2O = 1,4-dihydroxy-2-naphthoate + CoA + H(+) [RHEA:26309]
  Evidence for the pathway: by sequence model
